2q37 copy number variation syndrome (part 1 of 2)
Homo sapiens pathway, WikiPathways WP5224
Classified as: chromosomal duplication syndrome; disease of mental health; chromosome 2q37 deletion syndrome; disease pathway; chromosomal deletion syndrome

The 2q37 copy number variation syndrome can result in the loss of up to 78 protein-coding genes. Patients with 2q37 CNV syndrome have intellectual disability, facial dysmorphism and skeletal and digit malformations (DOI: 10.1186/1755-8794-7-19, DOI: 10.1016/j.gene.2013.06.056). Research linked changes in HDAC4 gene with obesity of 2q37 patients (DOI: 10.1016/j.gene.2013.06.056). Chromosomal locations are from Kirov et al. 2014 (literature cited there) (chr2:239,716,679-243,199,373) and the larger one from Sakai et al. 2014 (chr2:234,275,216-243,199,373).

Steps of the pathway:
- GMEB1 stimulates USP40 (dashed line; PMID 10526156)
- USP40 stimulates CFLAR (dashed line; PMID 10526156)
- Cold temperatures and cooling agents [extracellular region] -> TRPM8
- TRPM8 drives transcription or translation of TRPM8 [sensory neuron]
- DGKD stimulates Clathrin-dependent endocytosis (dashed line; Monkey cell line was used; PMID 17880279)
- UGT1A8 (UGT1A1) drives transcription or translation of UDP-glucuronosyl/UDP-glucosyltransferase (PMID 18004212, 15470161, 18052087)
- UDP-glucuronosyl/UDP-glucosyltransferase -> [Estrogen metabolism] (PMID 15472229, 16595710, 18719240, 23288867)
- UDP-glucuronosyl/UDP-glucosyltransferase -> [Metapathway biotransformation Phase I and II] (PMID 15472229, 16595710, 19545173, 16258079)
- UGT1A10 drives transcription or translation of UDP-glucuronosyl/UDP-glucosyltransferase (PMID 18004212, 15470161, 18052087)
- UGT1A9 drives transcription or translation of UDP-glucuronosyl/UDP-glucosyltransferase (PMID 18004212, 15470161, 18052087)
- UGT1A7 drives transcription or translation of UDP-glucuronosyl/UDP-glucosyltransferase (PMID 18004212, 15470161, 18052087)
- UGT1A6 drives transcription or translation of UDP-glucuronosyl/UDP-glucosyltransferase (PMID 18004212, 15470161, 18052087)
- UGT1A5 drives transcription or translation of UDP-glucuronosyl/UDP-glucosyltransferase (PMID 18004212, 15470161, 18052087)
- UGT1A4 drives transcription or translation of UDP-glucuronosyl/UDP-glucosyltransferase (PMID 18004212, 15470161, 18052087)
- UGT1A3 drives transcription or translation of UDP-glucuronosyl/UDP-glucosyltransferase (PMID 18004212, 15470161, 18052087)
- DNAJB3 -> Exact function unknown
- UGT1A1 (UGT1A8) drives transcription or translation of UDP-glucuronosyl/UDP-glucosyltransferase (PMID 18004212, 15470161, 18052087)
- MROH2A -> Exact function unknown
- SPP2 stimulates bone remodeling (dashed line; Mouse model was used; PMID 27793899, 25418420, 25339413, 19375587)
- CENPA => CENP-A nucleosome complex (catalysed by HJURP; PMID 19410544, 19410545)
- Ca²⁺ [extracellular region] is linked to Ca²⁺ [sensory neuron] (catalysed by TRPM8 [sensory neuron]; PMID 25559186, 15306801, 22128173, 16174775, 18458237)
- Ca²⁺ [sensory neuron] -> Depolarization [sensory neuron]
- Na⁺ [extracellular region] is linked to Na⁺ [sensory neuron] (catalysed by Sensory neuron; PMID 25559186, 15306801, 22128173, 16174775, 18458237)
- Na⁺ [sensory neuron] -> Depolarization [sensory neuron]
- 1,2-diacyl-sn-glycerols => Phosphatidic acid (catalysed by DGKD; PMID 12200442, 23949095, 11080611)
- Sensory neuron -> Sensation of cold
- Glucuronate acceptor => Acceptor beta-D-glucuronoside (catalysed by UDP-glucuronosyl/UDP-glucosyltransferase; PMID 15472229, 16595710)
- CXCL11 stimulates ACKR3 (Mammalian and zebrafish cells were used; PMID 16107333, 19255243, 19380869, 20161793, 22300987)
- ACKR3 stimulates [MAPK cascade] (Mice model was used; PMID 16940167, 18653785, 20018651)
- [MAPK cascade] stimulates CXCR4 (Mice model was used; PMID 16940167, 18653785)
- CXCL12 stimulates ACKR3 (PMID 16107333, 19255243, 19380869, 20161793, 22300987)
- PIP3 stimulates AGAP1
- PIP2 stimulates AGAP1
- CALCA stimulates RAMP1 (Yeast cells, rat cell lines were used; PMID 9620797, 11733510, 11937264, 12574158, 14722252)
- ARL4C drives transcription or translation of ARL4C
- SH3BP4 binds SH3BP4:RRAGC:RRAGD:RRAGB:RRAGA complex (Drosophila and mouse genes were used; PMID 22575674, 30181260, 29056322, 22980980)
- SH3BP4:RRAGC:RRAGD:RRAGB:RRAGA complex -| [Amino acids regulate mTORC1]
- PRLH stimulates PRL (Mice model was used; PMID 29233862, 8666380, 18204826)
- PRL stimulates [Prolactin receptor signaling]
- RAB17 stimulates vesicle transport along microtubule (PMID 22328529, 19603039)
- RBM44 binds intercellular bridge (dashed line; PMID 21669984)
- RAMP1 drives transcription or translation of RAMP1
- GBX2 stimulates [Neural crest differentiation] (PMID 11253000, 29852131)
- ASB18 binds SCF-like ECS E3 ligase complex (dashed line; PMID 10597293, 11961546, 12504026, 15688063, 12646216, 16954532, 19489725)
- SCF-like ECS E3 ligase complex stimulates Protein ubiquitination
- IQCA1 (DRC11) -> Exact function unknown
- COPS8 binds COP9 signalosome (Schizosaccharomyces pombe CUL1 was used; PMID 9535219, 11285227, 11337588, 12732143, 12628923)
- COP9 signalosome -| SCF-like ECS E3 ligase complex
- COL6A3 -> collagen VI (PMID 2543975, 20470363, 18487197, 1323838)
- MLPH binds MYO5A:melanosome:RAB27A:MLPH complex (PMID 12062444, 27016801)
- MYO5A:melanosome:RAB27A:MLPH complex -> Melanosome transport
- LRRFIP1 -| TNF (Bovine aortic endothelial cells were used; PMID 9705290, 10364563, 14522076, 16199883)
- LRRFIP1 -| EGFR (PMID 9705290, 10364563, 14522076, 16199883)
- LRRFIP1 -| PDGFA (PMID 9705290, 10364563, 14522076, 16199883)
- PDGFA -> positive Regulation of smooth muscle cell proliferation
- ARF1:GTP complex => GDP:ARF1 complex (catalysed by AGAP1; PMID 12640130, 18003747)
- CALCRL stimulates [Endothelin pathways]
- Transferrin receptor -> Transferrin receptor (catalysed by SH3BP4; PMID 16325581, 33761321)
- ARF5:GTP complex => ARF5:GDP complex (catalysed by AGAP1; PMID 12640130)
- TP53 => TP53 (catalysed by COP9 signalosome)
- JUN => JUN (catalysed by COP9 signalosome)
- CYTH1 [nucleus] -> cell (catalysed by ARL4C; PMID 19409876)
- NFKBIA => NFKBIA (catalysed by COP9 signalosome)
- CYTH2 [nucleus] -> cell (catalysed by ARL4C; PMID 17398095, 19409876)
- ITPK1 => ITPK1 (catalysed by COP9 signalosome)
- CYTH3 [nucleus] -> cell (catalysed by ARL4C; PMID 19409876)
- IRF8 => IRF8 (catalysed by COP9 signalosome)
- CYTH4 [nucleus] -> cell (catalysed by ARL4C; PMID 19409876)
- cholesterol [nucleus] is linked to cholesterol (catalysed by ABCA1, ARL4C; PMID 22673513, 15147902)
- bleeding stimulates erythroblast
- erythroblast stimulates FAM132B (ERFE)
- FAM132B (ERFE) -| HAMP (dashed line; PMID 26978524, 27146013, 29419424)
- MITOCHONDRIAL COMPLEX I DEFICIENCY, NUCLEAR TYPE 22; MC1DN22 is linked to NDUFA10 (PMID 26741492, 21150889)
- NDUFA10 binds Mitochondrial respiratory chain complex I [mitochondria] (PMID 27626371, 12231006)
- Mitochondrial respiratory chain complex I [mitochondria] catalyses [Electron transport chain: OXPHOS system in mitochondria] [mitochondria]
- ILKAP binds ILK (PMID 14990992, 11331582)
- ILK stimulates [Cell junction organization]
- ILK stimulates [Factors and pathways affecting insulin-like growth factor (IGF1)-Akt signaling]
- HES6 -| HES1 (dashed line; Mouse cell lines were used; PMID 12972610, 17300753)
- HES1 -| ASCL1 (PMID 31489617)
- PER2 stimulates [Circadian clock] (dashed line; Mouse and monkey cell lines were used; PMID 11889036, 15767683, 16983144, 10790862)
- TRAF3IP1 (IFT54) binds IL13RA1 (Monkey cell line was used; PMID 12935900)
- TRAF3IP1 (IFT54) -| microtubule (PMID 26487268)
- IL13RA1 -| [Interleukin-4 and interleukin-13 signaling]
- ASB1 binds SCF-like ECS E3 ligase complex (PMID 16325183)
- SCF-like ECS E3 ligase complex stimulates [Protein ubiquitination]
- TWIST2 -| MYOD1 (dashed line; PMID 11062344, 25608809)
- TWIST2 -| MYOG (dashed line; PMID 11062344, 25608809)
- TWIST2 -| MEF2A (dashed line; PMID 11062344, 25608809)
- TWIST2 -| MEF2C (dashed line; PMID 11062344, 25608809)
- TWIST2 -| IL1B (dashed line; PMID 11062344, 25608809)
- HDAC4 catalyses Histone deacetylase activity (Zebrafish was used; PMID 10523670, 24413532, 27708256)
- Histone deacetylase activity stimulates [Myogenesis] (PMID 10523670)
- OR6B2 -> [Olfactory receptor activity] (PMID 32603211)
- ESPNL binds actin (dashed line; Mouse model was used; PMID 24475274)
- KLHL30 -> Exact function unknown
- NEDD8 is covalently bonded to proteins (catalysed by UBE2F; PMID 19250909, 23201271, 10597293)
- L-selenocysteine => L-alanine (catalysed by SCLY; PMID 1483038, 20164179, 20379614, 22291978)
- TRAF3 binds microtubule (catalysed by TRAF3IP1 (IFT54); PMID 10791955)
- DISC1 binds microtubule (catalysed by TRAF3IP1 (IFT54); PMID 12812986)
- SPASTIC PARAPLEGIA 30, AUTOSOMAL DOMINANT; SPG30 is linked to KIF1A (PMID 25585697, 26125038)
- Alzheimer disease is linked to GPC1 (PMID 15084524)
- GPC1 drives transcription or translation of GPC1
- GPC1 binds Heparan sulfate group (dashed line; Mouse models were used; PMID 12732622, 19936054, 21642435)
- GPC1 -| [Signaling by FGFR2] (PMID 24463821, 16723715)
- kynurenic acid binds GPR35
- GPR35 stimulates [G protein signaling pathways] (PMID 16754668)
- Changing environmental conditions -> PASK (dashed line)
- Ca²⁺ stimulates CAPN10 (Rabbit model and mouse cell lines were used; PMID 16790502, 12843408)
- CAPN10 -> Cysteine protease (PMID 17572128)
- Cysteine protease catalyses [Integrin-mediated cell adhesion]
- Cysteine protease catalyses [Degradation of the extracellular matrix]
- OR6B3 -> [Olfactory receptor activity] (PMID 28174521)
- MYEOV2 (COPS9) binds Protein:COP9 signalosome variant 1 complex (PMID 26456823)
- Protein:COP9 signalosome variant 1 complex stimulates [Neddylation]
- OTOS -> sensory perception of sound (dashed line; Rat model was used; PMID 11880501)
- ANKMY1 -> Exact function unknown
- DUSP28 -> Protein-tyrosine-phosphatase (TRPC6) (PMID 24531476, 29121083)
- RNPEPL1 -> Aminopeptidase activity (PMID 19508204)
- AQP12B drives transcription or translation of AQP12B
- AQP12A drives transcription or translation of AQP12A
- C2orf54 (MAB21L4) -> Exact function unknown
- SNED1 -> extracellular matrix (PMID 24618895)
- MTERFD2 (MTERF4) stimulates [rRNA modification in the mitochondrion] [mitochondrion ribosome] (Mice model was used; PMID 21531335, 22949673)
- PPP1R7 binds Protein phosphatase 1 (dashed line; Rabbit model and monkey cell line were used; PMID 30500680, 12226088)
- EEF1A1 => EEF1A1 (catalysed by PASK; PMID 17595531)
- H₂O is linked to H₂O (catalysed by AQP12A, AQP12B; PMID 19096782, 33811846, 15809071)
- DCV -> DCV (catalysed by CALM1, KIF1A; PMID 34287616, 30021165, 21256924)
- PDX1 => PDX1 (catalysed by PASK; PMID 17052199)
- RPS6 => RPS6 (catalysed by PASK; PMID 21418524)
- Pyruvate => L-alanine (catalysed by AGXT; PMID 29883780, 19479957)
- GYS1 => GYS1 (catalysed by PASK; PMID 16275910)
- GYS1 stimulates [Glycogen synthesis and degradation] (PMID 21181396, 19189049)
- D-2-HYDROXYGLUTARIC ACIDURIA 1; D2HGA1 is linked to D2HGDH (PMID 15609246, 16037974, 16081310, 20020533, 19169842, 33431826)
- oxidative stress stimulates STK25 (PMID 15037601)
- STK25 -> Protein-serine-threonine kinases (rat myoblast cell line was used; PMID 15037601, 22391949)
- ANO7 drives transcription or translation of ANO7
- HDLBP -> Sterol metabolic process (PMID 19913121, 11284697, 14500828)
- SEPT2 (SEPTIN2) binds Filament-forming complex:SEPTIN2:SEPTIN12:SEPTIN6:SEPTIN4 complex (Mice model study; PMID 25588830)
- Filament-forming complex:SEPTIN2:SEPTIN12:SEPTIN6:SEPTIN4 complex stimulates [Cilium assembly] (Mouse embryos were used; PMID 17803907, 21725307)
- Filament-forming complex:SEPTIN2:SEPTIN12:SEPTIN6:SEPTIN4 complex stimulates Mitotic spindle assembly (Canine cell line was used; PMID 15774761)
- FARP2 -> [Semaphorin interactions] (dashed line; Mouse genes and monkey cell lines were used; PMID 10520994, 16286926)
- FARP2 -> Actin cytoskeleton reorganization (dashed line; Monkey and mouse cell lines were used; PMID 20702777, 12351724, 12529439)
- FARP2 -> ITGB3 (dashed line; Hamster and monkey cell lines were used; PMID 28652408, 32203420)
- ITGB3 stimulates [Integrin signaling]
- BOK stimulates [Apoptosis] (PMID 27076518, 15102863, 20673843, 19942931, 24113155)
- ATG4B cleaves ATG8 family (Mice models and cell lines were used; PMID 15169837, 15187094, 17347651, 20818167, 21177865, 22302004, 26378241, 27527864, 28633005, 29232556, 28821708, 29458288, 30443548, 30076329, 30661429, 31315929, 32686895, 33773106, 33909989, 16183633, 16325851, 19322194, 28287329)
- ATG8 family stimulates [Macroautophagy]
- ING5 binds HBO1-5.1 histone acetyltransferase complex (PMID 24065767)
- ING5 binds MOZ1 histone acetyltransferase complex (PMID 16387653)
- HBO1-5.1 histone acetyltransferase complex modifies Acetylation of histone H3
- HBO1-5.1 histone acetyltransferase complex modifies Acetylation of histone H4
- MOZ1 histone acetyltransferase complex modifies Acetylation of histone H3
- GAL3ST2 stimulates [Metapathway biotransformation Phase I and II] (PMID 11029462)
- NEU4 stimulates [Sialic acid metabolism] (PMID 15847605, 21521691, 15213228)
- CXXC11 (RTP5) -> Exact function unknown
- peroxynitrite => nitrate (catalysed by THAP4; PMID 30524950, 32295384)
- dTMP => dTDP (catalysed by DTYMK; PMID 18469, 30447376)
- [Cancer immunotherapy by PD-1 blockade] -| PDCD1 (PMID 21276005, 28951311, 25034862, 22658127, 25399552, 27734966, 27325296, 28165004)
- Phosphatidylserine is linked to Phosphatidylserine (catalysed by cell; PMID 33940566, 25451786, 18724360)
- GDP:RAC1 complex => RAC1:GTP complex (catalysed by FARP2; PMID 10526156, 12351724, 32499377)
- Ca²⁺ stimulates ANO7 (PMID 22075693)
- Galactosylceramide is linked to Galactosylceramide (catalysed by cell; PMID 33940566, 25451786, 18724360)
- (R)-2-hydroxyglutarate => 2-oxoglutarate (catalysed by D2HGDH; PMID 15070399, 15609246, 16037974, 20020533, 33431826)
- 2-oxoglutarate -> [Citric acid cycle and respiratory electron transport]
- Phosphatidylcholine is linked to Phosphatidylcholine
- MAP4 binds Tubulin (catalysed by Filament-forming complex:SEPTIN2:SEPTIN12:SEPTIN6:SEPTIN4 complex; PMID 18209106)
- cell catalyses cell (dashed line; PMID 33940566, 25451786, 18724360)

Also drawn, without a connecting line: UGT1A12P; UGT1A11P; UGT1A13P; RPL17P11; UGT1A2P; MSL3P1; HSPE1P9; AGAP1-IT1; TMSB10P1; RNU7-127P; RN7SL204P; RNU1-31P; RPL3P5; RNU6-1051P; RNU6-1140P; UBE2F-SCLY; RNU6-1333P; RNU6-234P; LINC01107; MIR4440; MIR4441; MIR4269; MIR2467; MIR4786; PRR21 (LOC100419016); OR9S24P; OR5S1P; MIR149; CAPN10-AS1 (CAPN10-DT); MIR3133; BOK-AS1 (LOC105373974); RNA5SP122; CICP10; MAP1LC3A; MAP1LC3B; MAP1LC3C; GABARAPL1; GABARAPL2; GABARAP

Gene products (176): MYO5A, MAP4, TRPC6, Histone deacetylase activity, GABARAP, CFLAR, GMEB1, GABARAPL1, CALM1, GABARAPL2, AGAP1-IT1, MAP1LC3C, SNED1, MAP1LC3A, ABCA1, MAP1LC3B, COPS9, OR5S1P, MEF2C, PDCD1, NFKBIA, NEDD8, MLPH, OR9S24P, UGT1A10, HSPE1P9, SPP2, USP40, MIR4786, RN7SL204P, TNF, SH3BP4, ARF1, UGT1A13P, CXCR4, ANKMY1, DUSP28, ACKR3, UBE2F, RNU1-31P, ERFE, RAB17, SEPTIN2, PDX1, EEF1A1, RAMP1, ATG4B, DNAJB3, RAB27A, ASB18, MEF2A, LOC100419016, HAMP, RNU6-1051P, HDAC4, DTYMK, TRPM8, IL13RA1, ARL4C, RBM44, UGT1A5, NDUFA10, RRAGC, OTOS, STK25, EGFR, GPC1, D2HGDH, UGT1A2P, AGAP1, OR6B3, SEPTIN12, GBX2, RNU6-1333P, PRL, MIR4269, CAPN10-DT, MAB21L4, KLHL30, HDLBP, ILKAP, UGT1A6, IFT54, TMSB10P1, COL6A3, RNU7-127P, CAPN10, MIR4440, PER2, UBE2F-SCLY, UGT1A11P, RAC1, UGT1A1, HES1, RRAGD, RPL17P11, CALCA, GPR35, OR6B2, AQP12A, BOK, CXCL12, DRC11, JUN, RRAGB, LRRFIP1, LINC01107, CYTH1, HES6, PASK, RNU6-234P, MIR2467, RNA5SP122, ANO7, TRAF3, RTP5, NEU4, MYOD1, ING5, FARP2, CALCRL, RNPEPL1, MIR149, MTERF4, MSL3P1, CENPA, ITGB3, DGKD, AGXT, THAP4, ARF5, CXCL11, SEPTIN6, GAL3ST2, MIR4441, MYOG, UGT1A8, SEPTIN4, MIR3133, TP53, HJURP, SCLY, COPS8, DISC1, UGT1A7, ESPNL, ITPK1, MROH2A, UGT1A3, PDGFA, TWIST2, UGT1A12P, RNU6-1140P, LOC105373974, RPL3P5, PRLH, CICP10, KIF1A, UGT1A9, RPS6, IRF8, PPP1R7, UGT1A4, IL1B, AQP12B, ILK, GYS1, ASCL1, ASB1, RRAGA, CYTH2, CYTH4, CYTH3, D-2-HYDROXYGLUTARIC ACIDURIA 1; D2HGA1, SPASTIC PARAPLEGIA 30, AUTOSOMAL DOMINANT; SPG30, MITOCHONDRIAL COMPLEX I DEFICIENCY, NUCLEAR TYPE 22; MC1DN22

Small molecules: proteins, GDP, PIP3, dTMP, dTDP, peroxynitrite, nitrate, (R)-2-hydroxyglutarate, 2-oxoglutarate, Phosphatidic acid, H₂O, Acceptor beta-D-glucuronoside, Heparan sulfate group, Phosphatidylserine, kynurenic acid, Ca²⁺, Glucuronate acceptor, L-selenocysteine, L-alanine, 1,2-diacyl-sn-glycerols, cholesterol, Na⁺, Pyruvate, Galactosylceramide, Phosphatidylcholine, PIP2, GTP

Linked pathways: rRNA modification in the mitochondrion; Glycogen synthesis and degradation; Olfactory receptor activity; Cilium assembly; Myogenesis; Neddylation; Circadian clock; Signaling by FGFR2; Electron transport chain: OXPHOS system in mitochondria; Protein ubiquitination; Cell junction organization; MAPK cascade; Prolactin receptor signaling; Amino acids regulate mTORC1; Endothelin pathways; Neural crest differentiation; Estrogen metabolism; Cancer immunotherapy by PD-1 blockade; Metapathway biotransformation Phase I and II; Factors and pathways affecting insulin-like growth factor (IGF1)-Akt signaling; Interleukin-4 and interleukin-13 signaling; Integrin-mediated cell adhesion; Degradation of the extracellular matrix; G protein signaling pathways; Semaphorin interactions; Integrin signaling; Apoptosis; Macroautophagy; Citric acid cycle and respiratory electron transport; Sialic acid metabolism
Diagram labels: Legend; Gene or gene product; Metabolite; MicroRNA or other RNA gene; Pseudogene; Pathway; Binding; Conversion; Stimulation of enzyme or gene leading to its activation or expression; Catalysis of compound by enzyme; Inhibition of function or process; Transcription-translation of gene; Unclear interaction mechanism or unclear intermediates; Translocation; Complex; Phosphorylated protein; Associated neuropathology; Nucleus; chr2:239,716,679; Synaptic site; Axons/Dendrites; Mitochondrion ribosome
References:
- Esmaeeli Nieh S et al. (2015) De novo mutations in KIF1A cause progressive encephalopathy and brain atrophy. Ann Clin Transl Neurol. PMID 26125038
- Brochmann EJ et al. (2009) Bone morphogenetic protein-2 activity is regulated by secreted phosphoprotein-24 kd, an extracellular pseudoreceptor, the gene for which maps to a region of the human genome important for bone quality. Metabolism. PMID 19375587
- Tang L et al. (2009) Structure and concentration changes affect characterization of UGT isoform-specific metabolism of isoflavones. Mol Pharm. PMID 19545173
- Wurst W et al. (2001) Neural plate patterning: upstream and downstream of the isthmic organizer. Nat Rev Neurosci. PMID 11253000
- Keesler GA et al. (2000) Phosphorylation and destabilization of human period I clock protein by human casein kinase I epsilon. Neuroreport. PMID 10790862
- Hoefs SJ et al. (2011) NDUFA10 mutations cause complex I deficiency in a patient with Leigh disease. Eur J Hum Genet. PMID 21150889
- Lin SH (2008) Prolactin-releasing peptide. Results Probl Cell Differ. PMID 18204826
- Hirbawi J et al. (2017) The extreme C-terminal region of kindlin-2 is critical to its regulation of integrin activation. J Biol Chem. PMID 28652408
- Uhle S et al. (2003) Protein kinase CK2 and protein kinase D are associated with the COP9 signalosome. EMBO J. PMID 12628923
- Sun D et al. (2012) MiR-26 controls LXR-dependent cholesterol efflux by targeting ABCA1 and ARL7. FEBS Lett. PMID 22673513
- Müller PM et al. (2020) Systems analysis of RhoGEF and RhoGAP regulatory proteins reveals spatially organized RAC1 signalling from integrin adhesions. Nat Cell Biol. PMID 32203420
- Thebault S et al. (2005) Novel role of cold/menthol-sensitive transient receptor potential melastatine family member 8 (TRPM8) in the activation of store-operated channels in LNCaP human prostate cancer epithelial cells. J Biol Chem. PMID 16174775
- Pengo N et al. (2017) A reversible phospho-switch mediated by ULK1 regulates the activity of autophagy protease ATG4B. Nat Commun. PMID 28821708
- Seeger M et al. (1998) A novel protein complex involved in signal transduction possessing similarities to 26S proteasome subunits. FASEB J. PMID 9535219
- Misra VK et al. (2005) Phenotypic heterogeneity in the presentation of D-2-hydroxyglutaric aciduria in monozygotic twins. Mol Genet Metab. PMID 16081310
- Sabnis AS et al. (2008) Human lung epithelial cells express a functional cold-sensing TRPM8 variant. Am J Respir Cell Mol Biol. PMID 18458237
- Itäaho K et al. (2008) The configuration of the 17-hydroxy group variably influences the glucuronidation of beta-estradiol and epiestradiol by human UDP-glucuronosyltransferases. Drug Metab Dispos. PMID 18719240
- Fife BT et al. (2011) The role of the PD-1 pathway in autoimmunity and peripheral tolerance. Ann N Y Acad Sci. PMID 21276005
- Kumanomidou T et al. (2006) The crystal structure of human Atg4b, a processing andde-conjugating enzyme for autophagosome-forming modifiers. J Mol Biol. PMID 16325851
- Na Z et al. (2017) Structural basis for blocking PD-1-mediated immune suppression by therapeutic antibody pembrolizumab. Cell Res. PMID 27325296
- Ylikallio E et al. (2015) Dominant transmission of de novo KIF1A motor domain variant underlying pure spastic paraplegia. Eur J Hum Genet. PMID 25585697
- Danelon V et al. (2020) Modular and Distinct Plexin-A4/FARP2/Rac1 Signaling Controls Dendrite Morphogenesis. J Neurosci. PMID 32499377
- Vanselow K et al. (2006) Differential effects of PER2 phosphorylation: molecular basis for the human familial advanced sleep phase syndrome (FASPS). Genes Dev. PMID 16983144
- Cheng F et al. (2011) Suppression of amyloid beta A11 antibody immunoreactivity by vitamin C: possible role of heparan sulfate oligosaccharides derived from glypican-1 by ascorbate-induced, nitric oxide (NO)-catalyzed degradation. J Biol Chem. PMID 21642435
- Yang J et al. (2021) Structure, substrate specificity, and catalytic mechanism of human D-2-HGDH and insights into pathogenicity of disease-associated mutations. Cell Discov. PMID 33431826
- Herrmann L et al. (2003) The protein tyrosine phosphatase PTP-BL associates with the midbody and is involved in the regulation of cytokinesis. Mol Biol Cell. PMID 12529439
- Lyapina S et al. (2001) Promotion of NEDD-CUL1 conjugate cleavage by COP9 signalosome. Science. PMID 11337588
- Kalatskaya I et al. (2009) AMD3100 is a CXCR7 ligand with allosteric agonist properties. Mol Pharmacol. PMID 19255243
- Struys EA et al. (2005) Mutations in the D-2-hydroxyglutarate dehydrogenase gene cause D-2-hydroxyglutaric aciduria. Am J Hum Genet. PMID 15609246
- Levoye A et al. (2009) CXCR7 heterodimerizes with CXCR4 and regulates CXCL12-mediated G protein signaling. Blood. PMID 19380869
- Kawasaki T et al. (2008) Regulation of clathrin-dependent endocytosis by diacylglycerol kinase delta: importance of kinase activity and binding to AP2alpha. Biochem J. PMID 17880279
- Girard H et al. (2007) Genetic diversity at the UGT1 locus is amplified by a novel 3' alternative splicing mechanism leading to nine additional UGT1A proteins that act as regulators of glucuronidation activity. Pharmacogenet Genomics. PMID 18004212
- Murai T et al. (2006) Human UDP-glucuronosyltransferase, UGT1A8, glucuronidates dihydrotestosterone to a monoglucuronide and further to a structurally novel diglucuronide. Drug Metab Dispos. PMID 16595710
- Jo YK et al. (2016) O-GlcNAcylation of ATG4B positively regulates autophagy by increasing its hydroxylase activity. Oncotarget. PMID 27527864
- Naumann U et al. (2010) CXCR7 functions as a scavenger for CXCL12 and CXCL11. PLoS One. PMID 20161793
- Schläfli P et al. (2011) Substrate preference and phosphatidylinositol monophosphate inhibition of the catalytic domain of the Per-Arnt-Sim domain kinase PASKIN. FEBS J. PMID 21418524
- Kubo T et al. (2002) A novel FERM domain including guanine nucleotide exchange factor is involved in Rac signaling and regulates neurite remodeling. J Neurosci. PMID 12351724
- Wei SM et al. (2009) ADP-ribosylation factor like 7 (ARL7) interacts with alpha-tubulin and modulates intracellular vesicular transport. Biochem Biophys Res Commun. PMID 19409876
- Honda H et al. (2016) Associations among Erythroferrone and Biomarkers of Erythropoiesis and Iron Metabolism, and Treatment with Long-TermErythropoiesis-Stimulating Agents in Patients on Hemodialysis. PLoS One. PMID 26978524
- Kranendijk M et al. (2010) Evidence for genetic heterogeneity in D-2-hydroxyglutaric aciduria. Hum Mutat. PMID 20020533
- Khachigian LM et al. (1999) GC factor 2 represses platelet-derived growth factor A-chain gene transcription and is itself induced by arterial injury. Circ Res. PMID 10364563
- Zheng N et al. (2002) Structure of the Cul1-Rbx1-Skp1-F boxSkp2 SCF ubiquitin ligase complex. Nature. PMID 11961546
- Rajagopal S et al. (2010) Beta-arrestin- but not G protein-mediated signaling by the "decoy" receptor CXCR7. Proc Natl Acad Sci U S A. PMID 20018651
- Engel T et al. (2004) ADP-ribosylation factor (ARF)-like 7 (ARL7) is induced by cholesterol loading and participates in apolipoprotein AI-dependent cholesterol export. FEBS Lett. PMID 15147902
- Duran C et al. (2012) ANOs 3-7 in the anoctamin/Tmem16 Cl- channel family are intracellular proteins. Am J Physiol Cell Physiol. PMID 22075693
- Ray P et al. (2012) Carboxy-terminus of CXCR7 regulates receptor localization and function. Int J Biochem Cell Biol. PMID 22300987
- Picollo A et al. (2015) TMEM16 proteins: unknown structure and confusing functions. J Mol Biol. PMID 25451786
- Ray JE et al. (2010) Mtd/Bok takes a swing: proapoptotic Mtd/Bok regulates trophoblast cell proliferation during human placental development and in preeclampsia. Cell Death Differ. PMID 19942931
- Zhao CL et al. (2018) Alanine-glyoxylate aminotransferase 1 (AGXT1) is a novel marker for hepatocellular carcinomas. Hum Pathol. PMID 29883780
- Sneitz N et al. (2013) Regiospecificity and stereospecificity of human UDP-glucuronosyltransferases in the glucuronidation of estriol, 16-epiestriol, 17-epiestriol, and 13-epiestradiol. Drug Metab Dispos. PMID 23288867
- Li M et al. (2012) A high-throughput FRET-based assay for determination of Atg4 activity. Autophagy. PMID 22302004
- Paul D et al. (2019) Protein Phosphatase 1 Regulatory Subunit SDS22 Inhibits Breast Cancer Cell Tumorigenesis by Functioning as a Negative Regulator of the AKT Signaling Pathway. Neoplasia. PMID 30500680
- Williams EL et al. (2009) Primary hyperoxaluria type 1: update and additional mutation analysis of the AGXT gene. Hum Mutat. PMID 19479957
- Pasricha SR et al. (2016) Regulation of Hepcidin by Erythropoiesis: The Story So Far. Annu Rev Nutr. PMID 27146013
- Yang A et al. (2020) Distinct Mechanisms for Processing Autophagy Protein LC3-PE by RavZ and ATG4B. Chembiochem. PMID 32686895
- Kremer BE et al. (2007) Septins regulate actin organization and cell-cycle arrest through nuclear accumulation of NCK mediated by SOCS7. Cell. PMID 17803907
- Monda JK et al. (2013) Structural conservation of distinctive N-terminal acetylation-dependent interactions across a family of mammalian NEDD8 ligation enzymes. Structure. PMID 23201271
- Niu Y et al. (2003) MIP-T3 associates with IL-13Ralpha1 and suppresses STAT6 activation in response to IL-13 stimulation. FEBS Lett. PMID 12935900
- Hartmann TN et al. (2008) A crosstalk between intracellular CXCR7 and CXCR4 involved in rapid CXCL12-triggered integrin activation but not in chemokine-triggered motility of human T lymphocytes and CD34+ cells. J Leukoc Biol. PMID 18653785